MNXR99248: Fatty acid oxidation

Reaction: 6 NADH + 7 acetyl-CoA + 5 H(+) + NADP(+) + 6 H2O2 = a tetradecenoyl-CoA (n-C14:1CoA) + 6 CoA + 6 O2 + NADPH + 6 NAD(+) + 6 H2O
Mass and charge balanced.
Compounds:
- NADH (MNXM10; chebi:57945), C21H27N7O14P2, charge -2, SMILES NC(=O)C1=CN([C@@H]2O[C@H](COP(=O)([O-])OP(=O)([O-])OC[C@H]3O[C@@H](N4C=NC5=C4N=CN=C5N)[C@H](O)[C@@H]3O)[C@@H](O)[C@H]2O)C=CC1
- acetyl-CoA (MNXM1104266; chebi:57288), C23H34N7O17P3S, charge -4, SMILES CC(=O)SCCNC(=O)CCNC(=O)[C@H](O)C(C)(C)COP(=O)([O-])OP(=O)([O-])OC[C@H]1O[C@@H](N2C=NC3=C2N=CN=C3N)[C@H](O)[C@@H]1OP(=O)([O-])[O-]
- H(+) (MNXM1; mnx:PROTON), H, charge 1, SMILES [H+]
- NADP(+) (MNXM5; chebi:58349), C21H25N7O17P3, charge -3, SMILES NC(=O)C1=CC=C[N+]([C@@H]2O[C@H](COP(=O)([O-])OP(=O)([O-])OC[C@H]3O[C@@H](N4C=NC5=C4N=CN=C5N)[C@H](OP(=O)([O-])[O-])[C@@H]3O)[C@@H](O)[C@H]2O)=C1
- H2O2 (MNXM732620; chebi:16240), H2O2, charge 0, SMILES [H]OO[H]
- a tetradecenoyl-CoA (n-C14:1CoA) (MNXM2290; metacycM:CPD0-2228), C35H56N7O17P3S, charge -4, SMILES CCCCCCC=CCCCCCC(=O)SCCNC(=O)CCNC(=O)[C@H](O)C(C)(C)COP(=O)([O-])OP(=O)([O-])OC[C@H]1O[C@@H](N2C=NC3=C2N=CN=C3N)[C@H](O)[C@@H]1OP(=O)([O-])[O-]
- CoA (MNXM727276; chebi:57287), C21H32N7O16P3S, charge -4, SMILES CC(C)(COP(=O)([O-])OP(=O)([O-])OC[C@H]1O[C@@H](N2C=NC3=C2N=CN=C3N)[C@H](O)[C@@H]1OP(=O)([O-])[O-])[C@@H](O)C(=O)NCCC(=O)NCCS
- O2 (MNXM735438; chebi:15379), O2, charge 0, SMILES O=O
- NADPH (MNXM738702; chebi:57783), C21H26N7O17P3, charge -4, SMILES NC(=O)C1=CN([C@@H]2O[C@H](COP(=O)([O-])OP(=O)([O-])OC[C@H]3O[C@@H](N4C=NC5=C4N=CN=C5N)[C@H](OP(=O)([O-])[O-])[C@@H]3O)[C@@H](O)[C@H]2O)C=CC1
- NAD(+) (MNXM8; chebi:57540), C21H26N7O14P2, charge -1, SMILES NC(=O)C1=CC=C[N+]([C@@H]2O[C@H](COP(=O)([O-])OP(=O)([O-])OC[C@H]3O[C@@H](N4C=NC5=C4N=CN=C5N)[C@H](O)[C@@H]3O)[C@@H](O)[C@H]2O)=C1
- H2O (WATER; mnx:WATER), H2O, charge 0, SMILES [H]O[H]

The same reaction in each source database:
- BiGG FAO141p_even (Fatty acid oxidation): 7 Acetyl-CoA + 6 Hydrogen peroxide + 5 H+ + 6 Nicotinamide adenine dinucleotide - reduced + Nicotinamide adenine dinucleotide phosphate = 6 Coenzyme A + 6 H2O H2O + 6 Nicotinamide adenine dinucleotide + Nicotinamide adenine dinucleotide phosphate - reduced + 6 O2 O2 + Tetradecenoyl-CoA (n-C14:1CoA)
